Doxorubicin (part 9 of 10)
Mus musculus, Comparative Toxicogenomics Database, MeSH D004317

- 2,3,5,4'-tetrahydroxystilbene 2-O-glucopyranoside inhibits the reaction [Doxorubicin results in increased lipid oxidation], in Kidney (PMID 29064158)
- 2,3,5,4'-tetrahydroxystilbene 2-O-glucopyranoside inhibits the reaction [[Doxorubicin results in increased lipid oxidation] which results in increased abundance of Malondialdehyde], in Urine (PMID 29064158)
- 2,3,5,4'-tetrahydroxystilbene 2-O-glucopyranoside inhibits the reaction [[Doxorubicin results in increased lipid oxidation] which results in increased abundance of Malondialdehyde], in Plasma (PMID 29064158)
- 2,3,5,4'-tetrahydroxystilbene 2-O-glucopyranoside inhibits the reaction [[Doxorubicin results in increased lipid oxidation] which results in increased abundance of Malondialdehyde], in Kidney (PMID 29064158)
- BACH1 protein affects the reaction [[Doxorubicin results in increased lipid oxidation] which results in increased abundance of Malondialdehyde], in Heart (PMID 38573338)
- beta-lapachone inhibits the reaction [[Doxorubicin results in increased lipid oxidation] which results in increased abundance of Malondialdehyde], in Liver (PMID 37867446)
- Doxorubicin results in increased lipid oxidation, in Heart (PMID 34713381, 38573338)
- Doxorubicin results in increased lipid oxidation, in Liver (PMID 36811345, 37867446)
- Doxorubicin results in increased lipid oxidation, in Myocytes, Cardiac (PMID 24902966)
- Doxorubicin results in increased lipid oxidation, in Kidney (PMID 29064158)
- Doxorubicin results in increased lipid oxidation, in Urine (PMID 29064158)
- Doxorubicin results in increased lipid oxidation, in Plasma (PMID 29064158)
- Doxorubicin results in increased lipid oxidation, in Myocardium (PMID 34648132)
- [Doxorubicin results in increased lipid oxidation] which results in increased abundance of 4-hydroxy-2-nonenal, in Myocardium (PMID 34648132)
- [Doxorubicin results in increased lipid oxidation] which results in increased abundance of Malondialdehyde, in Liver (PMID 36811345, 37867446)
- [Doxorubicin results in increased lipid oxidation] which results in increased abundance of Malondialdehyde, in Myocytes, Cardiac (PMID 24902966)
- [Doxorubicin results in increased lipid oxidation] which results in increased abundance of Malondialdehyde, in Kidney (PMID 29064158)
- [Doxorubicin results in increased lipid oxidation] which results in increased abundance of Malondialdehyde, in Urine (PMID 29064158)
- [Doxorubicin results in increased lipid oxidation] which results in increased abundance of Malondialdehyde, in Plasma (PMID 29064158)
- [Doxorubicin results in increased lipid oxidation] which results in increased abundance of Malondialdehyde, in Heart (PMID 34713381, 38573338)
- [Doxorubicin results in increased lipid oxidation] which results in increased abundance of Malondialdehyde, in Myocardium (PMID 34648132)
- [erastin results in increased susceptibility to Doxorubicin] which results in increased lipid oxidation, in Myocardium (PMID 34648132)
- [[erastin results in increased susceptibility to Doxorubicin] which results in increased lipid oxidation] which results in increased abundance of 4-hydroxy-2-nonenal, in Myocardium (PMID 34648132)
- [[erastin results in increased susceptibility to Doxorubicin] which results in increased lipid oxidation] which results in increased abundance of Malondialdehyde, in Myocardium (PMID 34648132)
- ferrostatin-1 inhibits the reaction [[Doxorubicin results in increased lipid oxidation] which results in increased abundance of Malondialdehyde], in Heart (PMID 38573338)
- naringin inhibits the reaction [[Doxorubicin results in increased lipid oxidation] which results in increased abundance of Malondialdehyde], in Liver (PMID 36811345)
- Quercetin inhibits the reaction [Doxorubicin results in increased lipid oxidation], in Myocytes, Cardiac (PMID 24902966)
- Quercetin inhibits the reaction [[Doxorubicin results in increased lipid oxidation] which results in increased abundance of Malondialdehyde], in Myocytes, Cardiac (PMID 24902966)
- Silymarin inhibits the reaction [[Doxorubicin results in increased lipid oxidation] which results in increased abundance of Malondialdehyde], in Liver (PMID 36811345)
- SIRT6 gene mutant form promotes the reaction [Doxorubicin results in increased lipid oxidation], in Heart (PMID 34713381)
- SIRT6 gene mutant form promotes the reaction [[Doxorubicin results in increased lipid oxidation] which results in increased abundance of Malondialdehyde], in Heart (PMID 34713381)
- Doxorubicin affects L-pipecolic acid biosynthetic process, in Serum (PMID 36587877)
- [Doxorubicin affects L-pipecolic acid biosynthetic process] which affects the abundance of pipecolic acid, in Serum (PMID 36587877)
- [fuzi drug herbal co-treated with Huang Qi] affects the reaction [[Doxorubicin affects L-pipecolic acid biosynthetic process] which affects the abundance of pipecolic acid], in Serum (PMID 36587877)
- Huang Qi affects the reaction [[Doxorubicin affects L-pipecolic acid biosynthetic process] which affects the abundance of pipecolic acid], in Serum (PMID 36587877)
- Doxorubicin results in increased lysosome organization, in Myocytes, Cardiac, Lysosomes (PMID 34246718)
- [Doxorubicin co-treated with Nanotubes, Carbon] results in increased macrophage activation involved in immune response, in Colon, Macrophages (PMID 32068018)
- Doxorubicin results in increased macrophage activation involved in immune response, in Lung, Macrophages (PMID 32068018)
- IL1B protein promotes the reaction [[Doxorubicin co-treated with Nanotubes, Carbon] results in increased macrophage activation involved in immune response], in Macrophages (PMID 32068018)
- Nanotubes, Carbon promotes the reaction [Doxorubicin results in increased macrophage activation involved in immune response], in Lung, Macrophages (PMID 32068018)
- TNF protein promotes the reaction [[Doxorubicin co-treated with Nanotubes, Carbon] results in increased macrophage activation involved in immune response], in Macrophages (PMID 32068018)
- [Vancomycin co-treated with Neomycin co-treated with Cilastatin, Imipenem Drug Combination] inhibits the reaction [Doxorubicin results in increased macrophage activation involved in immune response], in Macrophages (PMID 32068018)
- [Vancomycin co-treated with Neomycin co-treated with Cilastatin, Imipenem Drug Combination] inhibits the reaction [Nanotubes, Carbon promotes the reaction [Doxorubicin results in increased macrophage activation involved in immune response]], in Macrophages (PMID 32068018)
- Doxorubicin affects malate metabolic process, in Heart (PMID 36100043)
- [Doxorubicin affects malate metabolic process] which results in increased abundance of malic acid, in Heart (PMID 36100043)
- Doxorubicin affects meiotic metaphase II, in Oocytes (PMID 31368505)
- Doxorubicin results in increased meiotic spindle assembly checkpoint signaling, in Oocytes (PMID 31368505)
- Doxorubicin results in increased membrane lipid catabolic process, in Liver, Microsomes (PMID 6411900)
- Doxorubicin results in increased membrane lipid catabolic process, in Heart, Microsomes (PMID 6411900)
- Doxorubicin results in increased membrane lipid catabolic process, in Lung, Microsomes (PMID 6411900)
- Doxorubicin results in increased membrane lipid catabolic process, in Kidney, Microsomes (PMID 6411900)
- Doxorubicin results in increased membrane lipid catabolic process, in Plasma (PMID 19342159)
- Doxorubicin results in increased membrane lipid catabolic process, in Heart, Myocytes, Cardiac (PMID 36309171)
- N-gamma-glutamylcysteine ethyl ester inhibits the reaction [Doxorubicin results in increased membrane lipid catabolic process], in Plasma (PMID 19342159)
- RAB10 protein inhibits the reaction [Doxorubicin results in increased membrane lipid catabolic process], in Heart, Myocytes, Cardiac (PMID 36309171)
- Betulinic Acid inhibits the reaction [Doxorubicin results in increased micronucleus organization], in Erythrocytes (PMID 34541749)
- Doxorubicin results in increased micronucleus organization, in Connective Tissue Cells, Cell Line, Tumor (PMID 32846153)
- Doxorubicin results in increased micronucleus organization, in Erythrocytes (PMID 34541749)
- [Doxorubicin affects regulation of mitochondrial membrane potential] which results in increased mitochondrial depolarization, in Myocardium, Mitochondria (PMID 39089415)
- Doxorubicin results in increased mitochondrial depolarization, in Myocardium, Mitochondria (PMID 39089415)
- Micafungin inhibits the reaction [[Doxorubicin affects regulation of mitochondrial membrane potential] which results in increased mitochondrial depolarization], in Myocardium, Mitochondria (PMID 39089415)
- Micafungin inhibits the reaction [Doxorubicin results in increased mitochondrial depolarization], in Myocardium, Mitochondria (PMID 39089415)
- Doxorubicin affects mitochondrion organization, in Myocytes, Cardiac, Mitochondria (PMID 34246718)
- Doxorubicin results in decreased mitochondrion organization, in Heart, Mitochondria (PMID 37030624)
- Doxorubicin results in decreased mitochondrion organization, in Mitochondria (PMID 28608983)
- Folic Acid inhibits the reaction [Doxorubicin results in decreased mitochondrion organization], in Mitochondria (PMID 28608983)
- Doxorubicin affects mitotic cell cycle, in Blood, Cell Line, Tumor (PMID 25543474)
- Doxorubicin promotes the reaction [Quercetin affects mitotic cell cycle], in Blood, Cell Line, Tumor (PMID 25543474)
- Quercetin promotes the reaction [Doxorubicin affects mitotic cell cycle], in Blood, Cell Line, Tumor (PMID 25543474)
- Doxorubicin affects monosaccharide metabolic process, in Heart (PMID 36100043)
- [Doxorubicin affects monosaccharide metabolic process] which results in decreased abundance of erythrose 4-phosphate, in Heart (PMID 36100043)
- beta-lapachone inhibits the reaction [Doxorubicin results in increased necrotic cell death], in Liver (PMID 37867446)
- Doxorubicin results in increased necrotic cell death, in Liver (PMID 37867446)
- Doxorubicin results in increased necrotic cell death, in Connective Tissue Cells, Cell Line, Tumor (PMID 32846153)
- Doxorubicin results in increased necrotic cell death, in Myocardium (PMID 39089415)
- Doxorubicin results in increased necrotic cell death, in Heart (PMID 40035845)
- Micafungin inhibits the reaction [Doxorubicin results in increased necrotic cell death], in Myocardium (PMID 39089415)
- retinol palmitate inhibits the reaction [Doxorubicin results in increased necrotic cell death], in Connective Tissue Cells, Cell Line, Tumor (PMID 32846153)
- corosolic acid inhibits the reaction [Doxorubicin results in increased negative regulation of ATP biosynthetic process], in Heart Ventricles, Myocytes, Cardiac (PMID 34296331)
- Dichloroacetic Acid inhibits the reaction [Doxorubicin results in increased negative regulation of ATP biosynthetic process], in Induced Pluripotent Stem Cells, Myocytes, Cardiac, Cells, Cultured (PMID 29653124)
- Doxorubicin results in increased negative regulation of ATP biosynthetic process, in Induced Pluripotent Stem Cells, Myocytes, Cardiac, Cells, Cultured (PMID 29653124)
- Doxorubicin results in increased negative regulation of ATP biosynthetic process, in Heart Ventricles, Myocytes, Cardiac (PMID 34296331)
- Doxorubicin results in increased negative regulation of ATP biosynthetic process, in Myocytes, Cardiac (PMID 37453608)
- Metformin inhibits the reaction [Doxorubicin results in increased negative regulation of ATP biosynthetic process], in Myocytes, Cardiac (PMID 37453608)
- 3,3'-diindolylmethane inhibits the reaction [Doxorubicin results in increased negative regulation of catalase activity], in Heart (PMID 38327044)
- Doxorubicin results in increased negative regulation of catalase activity, in Heart (PMID 38327044)
- Doxorubicin results in increased negative regulation of cell population proliferation, in Lymphocytes, Cell Line, Tumor (PMID 25887995)
- Doxorubicin results in increased negative regulation of cell population proliferation, in Podocytes, Cell Line (PMID 32289291)
- Doxorubicin results in increased negative regulation of cell population proliferation, in Spleen (PMID 38943348)
- [Doxorubicin co-treated with Cyclophosphamide] results in increased negative regulation of dendritic spine morphogenesis, in Dentate Gyrus (PMID 29228376)
- Doxorubicin results in increased negative regulation of dendritic spine morphogenesis, in Dentate Gyrus (PMID 29228376)
- Doxorubicin results in increased negative regulation of eating behavior (PMID 32068018)
- Doxorubicin results in increased negative regulation of estradiol secretion, in Ovarian Follicle (PMID 28329872)
- [Doxorubicin results in increased negative regulation of estradiol secretion] which results in decreased secretion of Estradiol, in Ovarian Follicle (PMID 28329872)
- 3,3'-diindolylmethane inhibits the reaction [Doxorubicin results in increased negative regulation of glutathione peroxidase activity], in Heart (PMID 38327044)
- Doxorubicin results in increased negative regulation of glutathione peroxidase activity, in Heart (PMID 38327044)
- Dichloroacetic Acid inhibits the reaction [Doxorubicin results in increased negative regulation of glycolytic process], in Induced Pluripotent Stem Cells, Myocytes, Cardiac, Cells, Cultured (PMID 29653124)
- Doxorubicin results in increased negative regulation of glycolytic process, in Induced Pluripotent Stem Cells, Myocytes, Cardiac, Cells, Cultured (PMID 29653124)
- corosolic acid inhibits the reaction [Doxorubicin results in increased negative regulation of heart rate], in Heart (PMID 34296331)
- Doxorubicin results in increased negative regulation of heart rate, in Heart (PMID 34296331, 38244039)
- Doxorubicin results in increased negative regulation of meiotic cell cycle process involved in oocyte maturation, in Ovarian Follicle, Oocytes (PMID 28329872)
- Doxorubicin results in increased negative regulation of meiotic cell cycle process involved in oocyte maturation, in Oocytes (PMID 31368505)
- corosolic acid inhibits the reaction [Doxorubicin results in increased negative regulation of mitochondrion organization], in Heart Ventricles (PMID 34296331)
- Doxorubicin results in increased negative regulation of mitochondrion organization, in Heart Ventricles (PMID 34296331)
- [NR1I3 protein co-treated with Doxorubicin] results in increased negative regulation of mitotic cell cycle, in Hepatocytes, Cell Line, Tumor (PMID 21557330)
- Doxorubicin results in increased negative regulation of multicellular organism growth, in Body Regions (PMID 32068018)
- Doxorubicin results in increased negative regulation of nitric oxide biosynthetic process, in Blood Vessels (PMID 31158416)
- Doxorubicin results in increased negative regulation of ovarian follicle development, in Ovarian Follicle (PMID 28329872)
- corosolic acid inhibits the reaction [Doxorubicin results in increased negative regulation of protein localization to nucleus], in Heart Ventricles (PMID 34296331)
- corosolic acid inhibits the reaction [[Doxorubicin results in increased negative regulation of protein localization to nucleus] which affects the localization of TFEB protein], in Heart Ventricles (PMID 34296331)
- Doxorubicin results in increased negative regulation of protein localization to nucleus, in Heart Ventricles (PMID 34296331)
- corosolic acid inhibits the reaction [Doxorubicin results in increased negative regulation of protein serine/threonine kinase activity], in Heart Ventricles (PMID 34296331)
- Doxorubicin results in increased negative regulation of protein serine/threonine kinase activity, in Heart Ventricles (PMID 34296331)
- [Doxorubicin results in increased phosphorylation of PDHA1 mRNA] which results in increased negative regulation of pyruvate dehydrogenase activity, in Induced Pluripotent Stem Cells, Myocytes, Cardiac, Cells, Cultured (PMID 29653124)
- 3,3'-diindolylmethane inhibits the reaction [Doxorubicin results in increased negative regulation of superoxide dismutase activity], in Heart (PMID 38327044)
- Doxorubicin results in increased negative regulation of superoxide dismutase activity, in Heart (PMID 34713381, 38327044)
- Doxorubicin results in increased negative regulation of superoxide dismutase activity, in Myocardium (PMID 38395252)
- SIRT6 gene mutant form promotes the reaction [Doxorubicin results in increased negative regulation of superoxide dismutase activity], in Heart (PMID 34713381)
- SIRT6 protein inhibits the reaction [Doxorubicin results in increased negative regulation of superoxide dismutase activity], in Myocardium (PMID 38395252)
- Doxorubicin affects nicotinamide metabolic process, in Heart (PMID 36100043)
- [Doxorubicin affects nicotinamide metabolic process] which results in increased abundance of Niacinamide, in Heart (PMID 36100043)
- Doxorubicin results in increased nitric oxide biosynthetic process, in Cell Line, Tumor (PMID 29775573)
- Doxorubicin results in increased nitric oxide biosynthetic process, in Heart (PMID 29775573)
- indole-3-carbinol inhibits the reaction [Doxorubicin results in increased nitric oxide biosynthetic process], in Heart (PMID 29775573)
- indole-3-carbinol promotes the reaction [Doxorubicin results in increased nitric oxide biosynthetic process], in Cell Line, Tumor (PMID 29775573)
- Doxorubicin affects nitric oxide metabolic process, in Heart (PMID 28608983)
- [Doxorubicin affects nitric oxide metabolic process] which results in increased abundance of Nitric Oxide, in Heart (PMID 28608983)
- Folic Acid inhibits the reaction [[Doxorubicin affects nitric oxide metabolic process] which results in increased abundance of Nitric Oxide], in Heart (PMID 28608983)
- Doxorubicin affects nitrile metabolic process, in Kidney (PMID 39922518)
- [Doxorubicin affects nitrile metabolic process] which results in decreased abundance of Aminopropionitrile, in Kidney (PMID 39922518)
- Doxorubicin results in decreased nucleus organization, in Heart, Cell Nucleus (PMID 36587877)
- [fuzi drug herbal co-treated with Huang Qi] inhibits the reaction [Doxorubicin results in decreased nucleus organization], in Heart, Cell Nucleus (PMID 36587877)
- fuzi drug herbal inhibits the reaction [Doxorubicin results in decreased nucleus organization], in Heart, Cell Nucleus (PMID 36587877)
- Huang Qi inhibits the reaction [Doxorubicin results in decreased nucleus organization], in Heart, Cell Nucleus (PMID 36587877)
- Doxorubicin results in increased ovarian follicle atresia, in Ovarian Follicle (PMID 36925030)
- Resveratrol inhibits the reaction [Doxorubicin results in increased ovarian follicle atresia], in Ovarian Follicle (PMID 36925030)
- Doxorubicin affects ovarian follicle development, in Ovarian Follicle (PMID 36572231)
- Gallic Acid affects the reaction [Doxorubicin affects ovarian follicle development], in Ovarian Follicle (PMID 36572231)
- Doxorubicin affects oxoacid metabolic process, in Serum (PMID 36587877)
- [Doxorubicin affects oxoacid metabolic process] which affects the abundance of Ketoglutaric Acids, in Serum (PMID 36587877)
- [fuzi drug herbal co-treated with Huang Qi] affects the reaction [[Doxorubicin affects oxoacid metabolic process] which affects the abundance of Ketoglutaric Acids], in Serum (PMID 36587877)
- Huang Qi affects the reaction [[Doxorubicin affects oxoacid metabolic process] which affects the abundance of Ketoglutaric Acids], in Serum (PMID 36587877)
- benzyloxycarbonyl-valyl-alanyl-aspartyl-fluoromethane inhibits the reaction [Doxorubicin results in increased peptidase activator activity involved in apoptotic process], in Induced Pluripotent Stem Cells, Myocytes, Cardiac, Cells, Cultured (PMID 29653124)
- Doxorubicin results in increased peptidase activator activity involved in apoptotic process, in Induced Pluripotent Stem Cells, Myocytes, Cardiac, Cells, Cultured (PMID 29653124)
- pifithrin inhibits the reaction [Doxorubicin results in increased peptidase activator activity involved in apoptotic process], in Induced Pluripotent Stem Cells, Myocytes, Cardiac, Cells, Cultured (PMID 29653124)
- Doxorubicin affects phospholipid metabolic process, in Kidney (PMID 39922518)
- [Doxorubicin affects phospholipid metabolic process] which results in decreased abundance of phosphatidylethanolamine analog, in Kidney (PMID 39922518)
- [Doxorubicin affects phospholipid metabolic process] which results in increased abundance of phosphatidylethanolamine, in Kidney (PMID 39922518)
- [Doxorubicin affects phospholipid metabolic process] which results in increased abundance of Phosphatidylserines, in Kidney (PMID 39922518)
- Doxorubicin results in increased platelet formation, in Blood (PMID 35667395)
- 6-chloro-2,3,4,9-tetrahydro-1H-carbazole-1-carboxamide inhibits the reaction [Resveratrol inhibits the reaction [Doxorubicin results in increased positive regulation of apoptotic DNA fragmentation]], in Heart (PMID 25665036)
- ABCC1 gene mutant form promotes the reaction [Doxorubicin results in increased positive regulation of apoptotic DNA fragmentation], in Myocytes, Cardiac, Cells, Cultured (PMID 26822305)
- corosolic acid inhibits the reaction [Doxorubicin results in increased positive regulation of apoptotic DNA fragmentation], in Heart Ventricles (PMID 34296331)
- Doxorubicin results in increased positive regulation of apoptotic DNA fragmentation, in Myocytes, Cardiac, Cells, Cultured (PMID 26822305)
- Doxorubicin results in increased positive regulation of apoptotic DNA fragmentation, in Heart (PMID 25665036)
- Doxorubicin results in increased positive regulation of apoptotic DNA fragmentation, in Ovarian Follicle, Oocytes (PMID 28329872)
- Doxorubicin results in increased positive regulation of apoptotic DNA fragmentation, in Myocytes, Cardiac, Hybrid Cells (PMID 34648132)
- Doxorubicin results in increased positive regulation of apoptotic DNA fragmentation, in Heart Ventricles (PMID 34296331)
- [erastin results in increased susceptibility to Doxorubicin] which results in increased positive regulation of apoptotic DNA fragmentation, in Myocardium (PMID 34648132)
- METTL14 protein promotes the reaction [Doxorubicin results in increased positive regulation of apoptotic DNA fragmentation], in Myocardium (PMID 34648132)
- Resveratrol inhibits the reaction [Doxorubicin results in increased positive regulation of apoptotic DNA fragmentation], in Heart (PMID 25665036)
- sirtinol inhibits the reaction [Resveratrol inhibits the reaction [Doxorubicin results in increased positive regulation of apoptotic DNA fragmentation]], in Heart (PMID 25665036)
- 3,3'-diindolylmethane inhibits the reaction [Doxorubicin results in increased positive regulation of apoptotic process], in Heart (PMID 38327044)
- CSF1 protein promotes the reaction [Doxorubicin results in increased positive regulation of apoptotic process], in Myocytes, Cardiac (PMID 32068018)
- CSF1 protein promotes the reaction [Nanotubes, Carbon promotes the reaction [Doxorubicin results in increased positive regulation of apoptotic process]], in Myocytes, Cardiac (PMID 32068018)
- [Doxorubicin co-treated with Nanotubes, Carbon] results in increased positive regulation of apoptotic process, in Myocytes, Cardiac (PMID 32068018)
- [Doxorubicin co-treated with Resveratrol] results in increased positive regulation of apoptotic process, in Cell Line, Tumor (PMID 26969377)
- Doxorubicin results in increased positive regulation of apoptotic process, in Myocytes, Cardiac (PMID 22484629, 24072175, 24902966)
- Doxorubicin results in increased positive regulation of apoptotic process, in Colon, Cell Line, Tumor (PMID 9525472)
- Doxorubicin results in increased positive regulation of apoptotic process, in Heart (PMID 28710503, 38327044, 39914624)
- Doxorubicin results in increased positive regulation of apoptotic process, in Ovarian Follicle, Oocytes (PMID 28329872)
- Doxorubicin results in increased positive regulation of apoptotic process, in Kidney Cortex, Kidney Tubules, Collecting, Cell Line (PMID 29749404)
- Doxorubicin results in increased positive regulation of apoptotic process, in Podocytes, Cell Line (PMID 32289291)
- Doxorubicin results in increased positive regulation of apoptotic process, in Heart, Myocytes, Cardiac (PMID 36309171)
- Doxorubicin results in increased positive regulation of apoptotic process, in Heart, Myocardium (PMID 37499777)
- Doxorubicin results in increased positive regulation of apoptotic process, in Spleen (PMID 38943348)
- FNDC5 protein inhibits the reaction [Doxorubicin results in increased positive regulation of apoptotic process], in Heart, Myocardium (PMID 37499777)
- GRK2 promotes the reaction [Doxorubicin results in increased positive regulation of apoptotic process], in Heart (PMID 39914624)
- [Harmaline co-treated with Doxorubicin] results in increased positive regulation of apoptotic process, in Breast (PMID 35963316)
- IGF1 protein inhibits the reaction [Doxorubicin results in increased positive regulation of apoptotic process], in Colon, Cell Line, Tumor (PMID 9525472)
- IL1B protein promotes the reaction [[Doxorubicin co-treated with Nanotubes, Carbon] results in increased positive regulation of apoptotic process], in Myocytes, Cardiac (PMID 32068018)
- Lovastatin inhibits the reaction [Doxorubicin results in increased positive regulation of apoptotic process], in Heart (PMID 28710503)
- Nanotubes, Carbon promotes the reaction [Doxorubicin results in increased positive regulation of apoptotic process], in Myocytes, Cardiac (PMID 32068018)
- NSC 23766 inhibits the reaction [Doxorubicin results in increased positive regulation of apoptotic process], in Heart (PMID 28710503)
- PSMB10 protein inhibits the reaction [Doxorubicin results in increased positive regulation of apoptotic process], in Myocytes, Cardiac (PMID 25896364)
- PSMB8 protein inhibits the reaction [Doxorubicin results in increased positive regulation of apoptotic process], in Myocytes, Cardiac (PMID 25896364)
- PSMB9 protein inhibits the reaction [Doxorubicin results in increased positive regulation of apoptotic process], in Myocytes, Cardiac (PMID 25896364)
- Quercetin inhibits the reaction [Doxorubicin results in increased positive regulation of apoptotic process], in Myocytes, Cardiac (PMID 24902966)
- RAB10 protein inhibits the reaction [Doxorubicin results in increased positive regulation of apoptotic process], in Heart, Myocytes, Cardiac (PMID 36309171)
- rhodioloside inhibits the reaction [Doxorubicin results in increased positive regulation of apoptotic process], in Myocytes, Cardiac (PMID 24072175)
- sodium nitrate inhibits the reaction [Doxorubicin results in increased positive regulation of apoptotic process], in Myocytes, Cardiac (PMID 22484629)
- TNF protein promotes the reaction [[Doxorubicin co-treated with Nanotubes, Carbon] results in increased positive regulation of apoptotic process], in Myocytes, Cardiac (PMID 32068018)
- [Vancomycin co-treated with Neomycin co-treated with Cilastatin, Imipenem Drug Combination] inhibits the reaction [Doxorubicin results in increased positive regulation of apoptotic process], in Myocytes, Cardiac (PMID 32068018)
- [Vancomycin co-treated with Neomycin co-treated with Cilastatin, Imipenem Drug Combination] inhibits the reaction [Nanotubes, Carbon promotes the reaction [Doxorubicin results in increased positive regulation of apoptotic process]], in Myocytes, Cardiac (PMID 32068018)
- Doxorubicin results in increased positive regulation of autophagy, in NIH 3T3 Cells (PMID 38324556)
- Doxorubicin results in increased positive regulation of blood pressure, in Cardiovascular System (PMID 31158416)
- 2,3,5,4'-tetrahydroxystilbene 2-O-glucopyranoside inhibits the reaction [Doxorubicin results in increased positive regulation of cell death], in Mesangial Cells, Cell Line (PMID 29064158)
- 4-(2,3-dihydro-1,4-benzodioxin-6-yl)-2,4-dihydro-5-((5-nitro-2-thiazolyl)thio)-3H-1,2,4-triazol-3-one promotes the reaction [Doxorubicin results in increased positive regulation of cell death], in Mammary Glands, Animal, Cells, Cultured (PMID 25330770)
- dactolisib promotes the reaction [Doxorubicin results in increased positive regulation of cell death], in Mammary Glands, Animal, Cells, Cultured (PMID 25330770)
- Doxorubicin analog results in increased positive regulation of cell death, in Cell Line, Tumor (PMID 26134001)
- Doxorubicin results in increased positive regulation of cell death, in Skin, Cell Line, Tumor (PMID 25452174)
- Doxorubicin results in increased positive regulation of cell death, in Tumor Cells, Cultured (PMID 25452174)
- Doxorubicin results in increased positive regulation of cell death, in Mammary Glands, Animal, Cells, Cultured (PMID 25330770)
- Doxorubicin results in increased positive regulation of cell death, in Embryonic Stem Cells, Cells, Cultured (PMID 27015953)
- Doxorubicin results in increased positive regulation of cell death, in Neural Stem Cells, Cells, Cultured (PMID 27015953)
- Doxorubicin results in increased positive regulation of cell death, in Mesangial Cells, Cell Line (PMID 29064158)
- [GCLM gene mutant form co-treated with Doxorubicin] results in increased positive regulation of cell death, in Myoblasts, Cell Line (PMID 25446851)
- KEAP1 protein promotes the reaction [2,3,5,4'-tetrahydroxystilbene 2-O-glucopyranoside inhibits the reaction [Doxorubicin results in increased positive regulation of cell death]], in Mesangial Cells, Cell Line (PMID 29064158)
- Protein Kinase Inhibitors promotes the reaction [Doxorubicin results in increased positive regulation of cell death], in Mammary Glands, Animal, Cells, Cultured (PMID 25330770)
